Organism: Thermosipho melanesiensis BI429
Source: RegPrecise 3
Regulator type: Transcription factor
Regulation mode: activator
Size: 2 genes in 1 operons
Method: comparative genomics reconstruction; positions are relative to the first gene's start codon

Regulated operons:
Operon ytfE-hcp
  Site: AGCGTAACATAAGTTACGGA at -59 (score 5.9)
  ytfE (Tmel_0755): Regulator of cell morphogenesis and NO signaling
  hcp (Tmel_0754): Hydroxylamine reductase (EC 1.7.-.-)

Regulon: HcpR regulon
Biological process: Nitrosative stress response
Effector: Nitric oxide
Regulator family: CRP
Regulator locus tag: Tmel_0756
Regulog: HcpR - Thermotogales
